MNXR157383: Fatty Acid Beta Oxidation (C20:4->C20:5), Peroxisomal

Reaction: (5Z,8Z,11Z,14Z)-eicosatetraenoyl-CoA (MNXM1104493) + O2 (MNXM735438) = H2O2 (MNXM732620) + 2,5,8,11,14-Eicosapentaenoyl Coenzyme A (MNXM744697)
Mass and charge balanced.
Compounds:
- (5Z,8Z,11Z,14Z)-eicosatetraenoyl-CoA (MNXM1104493; chebi:57368), C41H62N7O17P3S, charge -4, SMILES CCCCC/C=C\C/C=C\C/C=C\C/C=C\CCCC(=O)SCCNC(=O)CCNC(=O)[C@H](O)C(C)(C)COP(=O)([O-])OP(=O)([O-])OC[C@H]1O[C@@H](N2C=NC3=C2N=CN=C3N)[C@H](O)[C@@H]1OP(=O)([O-])[O-]
- O2 (MNXM735438; chebi:15379), O2, charge 0, SMILES O=O
- H2O2 (MNXM732620; chebi:16240), H2O2, charge 0, SMILES [H]OO[H]
- 2,5,8,11,14-Eicosapentaenoyl Coenzyme A (MNXM744697; biggM:eipencoa), C41H60N7O17P3S, charge -4, SMILES CCCCCC=CCC=CCC=CCC=CCC=CC(=O)SCCNC(=O)CCNC(=O)[C@H](O)C(C)(C)COP(=O)([O-])OP(=O)([O-])OC[C@H]1O[C@@H](N2C=NC3=C(N)N=CN=C32)[C@H](O)[C@@H]1OP(=O)([O-])[O-]

The same reaction in each source database:
- BiGG FAOXC204C205x (Fatty Acid Beta Oxidation (C20:4->C20:5), Peroxisomal): Hydrogen peroxide + 2,5,8,11,14-Eicosapentaenoyl Coenzyme A = O2 O2 + 5,8,11,14-Eicosatetraenoyl Coenzyme A
- VMH FAOXC204C205x: O2 + 5,8,11,14-eicosatetraenoylcoa => Hydrogen peroxide + 2,5,8,11,14-eicosapentaenoylcoa
